# hsa-miR-30b-5p

Organism: Homo sapiens
Source: DIANA-TarBase

Experimentally supported targets (356):
LRP6, PFN2, FHIP2A, FBXO45, BTRC, RAI14, SOCS3, ZCCHC14, GALNT3, RCOR3, NOTCH1, CLN8, NIPBL, PHLDB2, ZBTB7A, DHX36, GIGYF2, TRAPPC2, SLC35D1, PDE7A, CPT2, CNNM4, PRPF6, WLS, LRRC8D,
GARRE1, FOCAD, SEC23IP, TACC1, EEF1AKMT3, NAV1, TSPAN2, TPRG1L, FRMD6, MFSD11, PHF20, FAM120A, ZBTB25, ZNF521, ASB1, TPM4, CUL5, HSPA5, TMEM182, BCL10, DLGAP4, MAFG, B4GALT4, INSIG1, GALNT7,
AKT1S1, PDSS2, CD99, SAMD4A, LCOR, ZNF33A, YWHAG, ZNF480, BIRC3, TECPR1, USP46, SLC25A36, NT5DC3, CCNT2, SMARCA5, XRN1, DCTN4, DYNC1LI2, RNF168, TMED10, AHNAK, C2CD2, RHEBL1, MTRNR2L10, RHOB,
TMEM87B, TMCC1, NUP35, LHFPL2, TAOK1, PLXNC1, CAND1, GOLGA8B, CYFIP2, RORA, SEC24A, WDR5, POLR1A, DDAH1, PLBD2, AVEN, SRPRA, PPP2R2D, MTRNR2L6, ZNF746, ELL2, RBM12B, SLC12A6, ARID4B, TASOR2,
CMTR2, BCL6, MYSM1, GNAI2, CELF3, HABP4, DDIT4, WDR26, FAM43A, MIB1, NKTR, UBE3C, MIGA2, CAPRIN1, HSP90AA1, HBS1L, CRMP1, RGS1, GNPDA1, BIRC2, TRIP12, AHR, AVL9, DMAC2, PDCL,
PSMB1, ASH1L, RASD1, FAT1, CPE, ATXN7L3B, PAPOLA, RIOK3, PPP3CA, CCDC43, PRRX1, JADE3, EEA1, NOVA1, ZC3H12C, PWWP3A, NR3C1, NID1, RRM2B, GALNT1, ZDHHC21, ARB2A, H6PD, YWHAZ, STK35,
PDGFRB, TRIAP1, SRSF7, UBE2K, GLCCI1, MAP3K7, VEGFC, SOX4, ALDH2, SURF4, CHD9, NAPG, BRD4, ZNF354C, DCUN1D3, RASA2, AP3B1, IKZF2, RRM2, RRAGD, TP53INP1, TM4SF1, PREPL, CMAS, FAF2,
SIDT2, TSPYL4, RASA1, ZNF791, SMARCAD1, SEC23A, TMEM33, ZCCHC2, RPA2, PGM1, GIGYF1, AMOTL1, GCNT3, CARNMT1, KLHL5, BOD1L1, ARHGEF28, USP34, IGF2R, SEC31A, CCDC71L, ANKRA2, GALNT2, CTHRC1, SERINC3,
PHACTR2, TAOK3, URGCP, SP3, RER1, OSBPL3, AKAP17A, JPT2, AFF4, GLS, RAP2B, BRCA2, RNF138, PTPN3, HLA-DRA, ATL2, TRIM44, RNF220, SNRNP200, CXCL6, PCLAF, SSR3, SLC41A2, JUNB, LSS,
FUCA1, STRIP1, BAZ2B, IQCB1, DYNLT1, GFM1, PHTF2, XPOT, ABCA12, ERLIN1, SLC20A1, STK17B, CD226, CBR4, PLAA, SYNGR3, BRWD1, HNRNPM, LNPEP, ELOVL5, PLA2G12A, RAB11A, AHI1, CCDC47, GPX3,
PIP4K2B, RNF122, NEDD4, MAN1A2, PANK3, MTRNR2L3, MICAL2, PSME4, SH2B3, ZFX, SSBP2, KIAA0040, RAC1, CUL2, LEMD3, DGKH, XPO1, SUCO, SNTB2, RALGPS2, NEUROD1, TET3, SMG1, RASGRP3, BTLA,
DDX5, TLCD4, RAB32, PLAGL2, C6orf136, PHIP, TRIM23, BRWD3, IFNGR2, ADRA2A, TNRC6A, FAP, PARP1, SRSF11, PRRC2C, SIAH1, ARLN, PABPC1, SLCO5A1, CDC27, RCOR1, MYH9, UBE2V2, SFXN1, EML4,
ZBTB18, IPO7, MLXIP, GFPT2, FBXO30, E2F7, WDFY2, TENT5A, TFPI2, PDP2, RBM6, CHORDC1, C2CD3, SCML1, SAMTOR, TMEM184C, CDK6, PRDM1, SOCS1, DENND5B, ARID5B, NDEL1, ANTXR2, CAPZA1, EPAS1,
GNA13, PICALM, FCHSD2, PPP2R1B, PPWD1, REV3L, AGO2, POU4F1, SPCS3, SPATA13, CFL2, TMEM131, SEMA3A, EPG5, TASOR, CASP4, CAMK2D, PER2, DPYSL2, KLF9, DENND4C, PHF10, ASAP2, ZNF100, LMBR1,
ZNF207, FNDC3A, ZNF516, DLG5, PIGA, HYCC1
